MNXR192026: unspecific monooxygenase

Reaction: all-trans-4-hydroxyretinoate (MNXM1107685) + [Oxidized NADPH---hemoprotein reductase] (MNXM729103) + H2O (WATER) = all-trans-retinoate (MNXM1364381) + [Reduced NADPH---hemoprotein reductase] (MNXM728239) + O2 (MNXM735438)
Not balanced or not checked.
Compounds:
- all-trans-4-hydroxyretinoate (MNXM1107685; chebi:134178), C20H27O3, charge -1, SMILES CC1=C(/C=C/C(C)=C/C=C/C(C)=C/C(=O)[O-])C(C)(C)CCC1O
- [Oxidized NADPH---hemoprotein reductase] (MNXM729103; keggC:C03161)
- H2O (WATER; mnx:WATER), H2O, charge 0, SMILES [H]O[H]
- all-trans-retinoate (MNXM1364381; chebi:35291), C20H27O2, charge -1, SMILES CC1=C(/C=C/C(C)=C/C=C/C(C)=C/C(=O)[O-])C(C)(C)CCC1
- [Reduced NADPH---hemoprotein reductase] (MNXM728239; keggC:C03024)
- O2 (MNXM735438; chebi:15379), O2, charge 0, SMILES O=O
EC numbers: 1.14.14.-; 1.14.14.1 (unspecific monooxygenase)

The same reaction in each source database:
- KEGG R08392: Retinoate + [Reduced NADPH---hemoprotein reductase] + Oxygen <=> all-trans-4-Hydroxyretinoic acid + [Oxidized NADPH---hemoprotein reductase] + H2O
